1,4-alpha-glucan-branching enzyme (Gbe1, UniProt A0A0G2JTB2)

Organism: not recorded

Reactions catalysed:
Amylose => Glycogen